Modeling the mammalian circadian clock: sensitivity analysis and multiplicity of oscillatory mechanisms (CellML model, repository biosimulations/biosimulations-physiome)

Publication: PMID 15363675

This is an import for the model "leloup_2004_1.1model.cellml". It is used to define a reoccuring structure within the model and may be used for multiple equations in the model. This file is known to run only in OpenCell in conjunction with the base file.
Modeling the mammalian circadian clock: sensitivity analysis and multiplicity of oscillatory mechanisms, Jean-Christophe Leloup and Albert Goldbeter, 2004, Journal of Theoretical Biology, 230, 541-562. PubMed ID: 15363675

Component interface
  values: Y = Y_init nanomolar
  d(Y)/dtime = V2 * YP / (Kdp + YP) + kb * A + ke * E - (V1 * Y / (Kp + Y) + ka * Y + kc * C * Y + kdn * Y)